Reaction: CTP (MNXM1103718) + 1-(9Z)-octadecenoyl,2-hexadecanoyl-sn-glycerol 3-phosphate (MNXM145698) = diphosphate (MNXM11) + CDP-1-(11Z)-octadecenoyl,2-hexadecanoyl-sn-glycerol (MNXM146536)
Not balanced or not checked.

The same reaction in each source database:
- BiGG: Diphosphate + CDP-1-(11Z)-octadecenoyl,2-hexadecanoyl-sn-glycerol = CTP C9H12N3O14P3 + 3 H+ + 1-(9Z)-octadecenoyl,2-hexadecanoyl-sn-glycerol 3-phosphate
- BiGG: CDP-1-(11Z)-octadecenoyl,2-hexadecanoyl-sn-glycerol + Diphosphate = CTP C9H12N3O14P3 + 2 H+ + 1-(9Z)-octadecenoyl,2-hexadecanoyl-sn-glycerol 3-phosphate
- BiGG: Diphosphate + CDP-1-(11Z)-octadecenoyl,2-hexadecanoyl-sn-glycerol = CTP C9H12N3O14P3 + H+ + 1-(9Z)-octadecenoyl,2-hexadecanoyl-sn-glycerol 3-phosphate
- BiGG: CDP-1-(11Z)-octadecenoyl,2-hexadecanoyl-sn-glycerol + Diphosphate = CTP C9H12N3O14P3 + H+ + 1-(9Z)-octadecenoyl,2-hexadecanoyl-sn-glycerol 3-phosphate
- ModelSEED: CTP + 3 H+ + 1-(9Z)-octadecenoyl,2-hexadecanoyl-sn-glycerol 3-phosphate = PPi + CDP-1-(11Z)-octadecenoyl,2-hexadecanoyl-sn-glycerol
- ModelSEED: CTP + 2 H+ + 1-(9Z)-octadecenoyl,2-hexadecanoyl-sn-glycerol 3-phosphate = PPi + CDP-1-(11Z)-octadecenoyl,2-hexadecanoyl-sn-glycerol

Names: CDP-diacylglycerol synthetase (18:1(9Z)/16:0); CDP-diacylglycerol synthetase (18:1(9Z)/16:0), chloroplast; CDP-diacylglycerol synthase (18:1(9Z)/16:0); CDP-diacylglycerol synthase (18:1(9Z)/16:0) chloroplast; R_CDPDAGS1819Z160; R_CDPDAGS1819Z160h

Source identifiers: BiGG CDPDAGS1819Z160, BiGG CDPDAGS1819Z160h, BiGG CDPDAGS_OLE_PALM, BiGG CDPDAGS_OLE_PALM_h, ModelSEED rxn35159, ModelSEED rxn35160
MetaNetX MNXR190798
